Increased apoptosis, decreased fetal/adult Leydig Cells leads to Reduction, Testosterone synthesis in Leydig cells
Key event relationship 1647, AOP-Wiki
Upstream event: Increased apoptosis, decreased fetal/adult Leydig Cells
Downstream event: Reduction, Testosterone synthesis in Leydig cells

Part of:
- Glucocorticoid Receptor (GR) Mediated Adult Leydig Cell Dysfunction Leading to Decreased Male Fertility (AOP 64)